A compound

Properties:
* Formula: C9H9NO2
* Exact mass: 163.0633
* Mol weight: 163.17

Reactions:
* Indole-3-acetate + Oxygen <=> this compound + CO2 (R03092)

Pathways:
* Tryptophan metabolism (map00380)

This compound is 3-Methyldioxyindole.
KEGG compound C05834
Also called: 3-Hydroxy-3-methyloxindole

Cross-references:
* PubChem: 8127
* NIKKAJI: J562.257C
